Curated chemical-gene interactions, Comparative Toxicogenomics Database
Organism: Rattus norvegicus

Effects on cell and tissue processes:
- the compound analog affects the reaction [Arsenic Trioxide results in increased cell death], in Myocytes, Cardiac, Cell Line (PMID 27608960)
- the compound analog affects the reaction [Arsenic Trioxide results in decreased cell population proliferation], in Myocytes, Cardiac, Cell Line (PMID 27608960)

Compound: hamaudol (MeSH C001324)
